Effect and regulation of the NLRP3 inflammasome during renal fibrosis
Effect and Regulation of the NLRP3 Inflammasome During Renal Fibrosis. Hong Zhang, et al. Front Cell Dev Biol. 2019;7:379. PMC6992891, F1

Effect and regulation of the NLRP3 inflammasome during renal fibrosis. The NLRP3 inflammasome not only mediates the inflammatory response but is also associated with pyroptosis, mitochondrial regulation, and myofibroblast differentiation during renal fibrosis. Regulation of the NLRP3 inflammasome during renal fibrosis is mediated by the following pathways. (1) Microbial molecules or endogenous risk factors up-regulate the expression of NLRP3, pro-IL-1β, and pro-IL-18 through the NF-κB signaling pathway to induce events such as K+ efflux, the generation of ROS or lysosomal damage, and others. (2) This triggers the oligomerization and activation of NLRP3 and the recruitment of the adapter protein ASC and pro-caspase-1. Pro-caspase1 undergoes autoproteolytic cleavage into bioactive caspase-1, which in turn acts on pro-IL-1β and pro-IL-18 to produce IL-1β and IL-18 to mediate inflammation and pyroptosis. (3) TGF-β signaling participates in the transdifferentiation of myofibroblasts and the production of ECM. (4) The TGF-β/Smad pathway can stimulate the expression of NLRP3, which is also involved in TGF-β-mediated Smad2/3 phosphorylation. Thus, the interaction between the NF-κB/NLRP3/caspase-1/IL-1β/IL-18 axis and the TGF-β/Smad signaling pathway may form a pathogenic cycle that leads to the development of renal fibrosis. (5) Additionally, NLRP3 may damage mitochondrial morphology and induce mitochondrial ROS production, ultimately promoting NLRP3 inflammasome activation. (6) Autophagy can negatively regulate the NLRP3 inflammasome by decreasing the levels of ASC and the phosphorylation of the NLRP3 protein and by purging mitochondrial ROS.

Text mining of the figure suggests these Homo sapiens genes: SMAD2, SMAD3, SMAD4, NLRP3, IL1B
Text mining of the figure suggests these Mus musculus genes: Smad2, Smad3, Smad4, Nlrp3
